Tetrachlorodibenzodioxin
Oncorhynchus mykiss, Comparative Toxicogenomics Database, MeSH D013749

Tetrachlorodibenzodioxin results in increased expression of mRNA:
- CYP1B1, EIF4EBP3, KRT18, MAFB, RPL14 (PMID 17275934)
- CYP1A1, CYP1A3 (PMID 10814810)
- GH1, PRL (PMID 16188257)
- S100A4 (PMID 12711416)

Tetrachlorodibenzodioxin results in increased activity of protein:
- AHR2A, AHR2B (PMID 12106605)
- AHR (PMID 15597885)
- CYP1A (PMID 15464631)
- CYP1A1 (PMID 8470122)

Tetrachlorodibenzodioxin binds to protein:
- AHR2A, AHR2B (PMID 12223220)

Tetrachlorodibenzodioxin results in decreased expression of mRNA:
- CPVL, FABP2 (PMID 17275934)

Tetrachlorodibenzodioxin results in increased activity of protein alternative form:
- ARNT (PMID 8940073)

Tetrachlorodibenzodioxin results in increased expression of protein:
- CYP1A (PMID 15597885)

Tetrachlorodibenzodioxin results in increased phosphorylation of protein:
- EGFR (PMID 8430419)

Interactions in context:
- AHR protein promotes the reaction [Tetrachlorodibenzodioxin results in increased expression of CYP1A1 mRNA] (PMID 11370812)
- 1-methylphenanthrene inhibits the reaction [Tetrachlorodibenzodioxin binds to AHR2A protein] (PMID 12223220)
- Benzo(a)pyrene inhibits the reaction [Tetrachlorodibenzodioxin binds to AHR2A protein] (PMID 21550360)
- benzo(b)fluoranthene inhibits the reaction [Tetrachlorodibenzodioxin binds to AHR2A protein] (PMID 12223220)
- benzo(k)fluoranthene inhibits the reaction [Tetrachlorodibenzodioxin binds to AHR2A protein] (PMID 12223220)
- phenanthrene inhibits the reaction [Tetrachlorodibenzodioxin binds to AHR2A protein] (PMID 12223220)
- retene inhibits the reaction [Tetrachlorodibenzodioxin binds to AHR2A protein] (PMID 12223220)
- 1-methylphenanthrene inhibits the reaction [Tetrachlorodibenzodioxin binds to AHR2B protein] (PMID 12223220)
- benzo(b)fluoranthene inhibits the reaction [Tetrachlorodibenzodioxin binds to AHR2B protein] (PMID 12223220)
- benzo(k)fluoranthene inhibits the reaction [Tetrachlorodibenzodioxin binds to AHR2B protein] (PMID 12223220)
- phenanthrene inhibits the reaction [Tetrachlorodibenzodioxin binds to AHR2B protein] (PMID 12223220)
- retene inhibits the reaction [Tetrachlorodibenzodioxin binds to AHR2B protein] (PMID 12223220)
- [17alpha-ethynylestr-5(10)-ene-3alpha,17beta-diol co-treated with Paraquat co-treated with Tetrachlorodibenzodioxin] results in increased expression of CYP1A1 mRNA (PMID 17275934)
- Cycloheximide inhibits the reaction [Tetrachlorodibenzodioxin results in increased expression of CYP1A1 protein] (PMID 11370812)
- Cycloheximide promotes the reaction [Tetrachlorodibenzodioxin results in increased expression of CYP1A1 mRNA] (PMID 8663422)
- Dactinomycin inhibits the reaction [Tetrachlorodibenzodioxin results in increased expression of CYP1A1 mRNA] (PMID 8663422)
- Tetrachlorodibenzodioxin results in increased expression of and results in increased activity of CYP1A1 protein (PMID 11370812)
- [17alpha-ethynylestr-5(10)-ene-3alpha,17beta-diol co-treated with Paraquat co-treated with Tetrachlorodibenzodioxin] results in increased expression of CYP1B1 mRNA (PMID 17275934)
- Tetrachlorodibenzodioxin inhibits the reaction [EGF protein binds to EGFR protein] (PMID 8430419)
- [Tetrachlorodibenzodioxin results in increased phosphorylation of EGFR protein] inhibits the reaction [EGF protein binds to EGFR protein] (PMID 8430419)
- [17alpha-ethynylestr-5(10)-ene-3alpha,17beta-diol co-treated with Paraquat co-treated with Tetrachlorodibenzodioxin] results in decreased expression of FABP2 mRNA (PMID 17275934)
- [Tetrachlorodibenzodioxin co-treated with alpha-naphthoflavone] affects the expression of GH1 mRNA (PMID 16188257)
- [17alpha-ethynylestr-5(10)-ene-3alpha,17beta-diol co-treated with Paraquat co-treated with Tetrachlorodibenzodioxin] results in decreased expression of NUPR1.L mRNA (PMID 17275934)
- [Tetrachlorodibenzodioxin co-treated with alpha-naphthoflavone] affects the expression of PRL mRNA (PMID 16188257)
- [17alpha-ethynylestr-5(10)-ene-3alpha,17beta-diol co-treated with Paraquat co-treated with Tetrachlorodibenzodioxin] results in increased expression of RPL14 mRNA (PMID 17275934)
- [17alpha-ethynylestr-5(10)-ene-3alpha,17beta-diol co-treated with Paraquat co-treated with Tetrachlorodibenzodioxin] results in decreased expression of STOML3 mRNA (PMID 17275934)
- [17alpha-ethynylestr-5(10)-ene-3alpha,17beta-diol co-treated with Paraquat co-treated with Tetrachlorodibenzodioxin] results in increased expression of TSC22D3 mRNA (PMID 17275934)
- [17alpha-ethynylestr-5(10)-ene-3alpha,17beta-diol co-treated with Paraquat co-treated with Tetrachlorodibenzodioxin] results in increased expression of VTG1 mRNA (PMID 17275934)
